MNXR107683: 4-methylene-L-glutamate:ammonia ligase (AMP-forming)

Reaction: diphosphate + H(+) + 4-methylene-L-glutamine + AMP = 4-methylene-L-glutamate + ATP + NH4(+)
Mass and charge balanced.
EC numbers: 6.3.1.7 (4-methyleneglutamate--ammonia ligase)

The same reaction in each source database:
- KEGG R02711 (4-methylene-L-glutamate:ammonia ligase (AMP-forming)): ATP + 4-Methylene-L-glutamate + Ammonia <=> AMP + Diphosphate + 4-Methylene-L-glutamine
- MetaCyc 4-METHYLENEGLUTAMATE--AMMONIA-LIGASE-RXN: 4-methylene-L-glutamate + ammonium + ATP => H+ + 4-methylene-L-glutamine + AMP + diphosphate
- Rhea 13853: 4-methylene-L-glutamate + NH4(+) + ATP = 4-methylene-L-glutamine + AMP + diphosphate + H(+)
- ModelSEED rxn01956 (4-Methylene-L-glutamate:ammonia ligase (AMP-forming); 4-methylene-L-glutamate:ammonia ligase (AMP-forming); 4-methyleneglutamate-ammonia ligase; 4-methyleneglutamine synthetase; R02711): ATP + NH3 + 4-Methylene-L-glutamate = PPi + AMP + 2 H+ + 4-Methylene-L-glutamine
- ModelSEED rxn46144: ATP + 4-Methylene-L-glutamate + NH4+ = PPi + AMP + 2 H+ + 4-Methylene-L-glutamine
